SARS-CoV-2/Receptor Axis in Heart and Blood Vessels: A Crisp Update on COVID-19 Disease with Cardiovascular Complications
The SARS-CoV-2/Receptor Axis in Heart and Blood Vessels: A Crisp Update on COVID-19 Disease with Cardiovascular Complications. Priya Veluswamy, et al. Viruses. 2021 Jul;13(7):1346. PMC8310117, F2

Potential molecular mechanisms involved in coagulopathy during SARS-CoV-2 infection. (1) When SARS-CoV-2 binds to ACE2 receptors expressed by endothelial cells (ECs), they damage the endothelial cell membrane, which leads to intracellular changes such as endothelium swelling, collagen exposure, and decreased junctional proteins. The collagen causes platelet aggregation and clot formation. (2) Since platelet expresses ACE2, SARS-CoV-2 binds to platelets and activates, as evidenced by the expression of activation and adhesion molecules, P-selectin and integrin, respectively. These adhesion molecules bind to circulating monocytes, which secretes tissue factor (TF) that is known to activate the extrinsic coagulation pathway and leads to clot formation. (3) The red blood cells (RBCs) that are recruited to the inflamed vasculature undergo changes in their symmetry and thereby expressed phosphatidylserine (PS), which might lead to thrombin formation. (4) SARS-CoV-2 induces caspase 8 in the endothelial cells, which expose PS on the cell surface. This attracts the FXIIa coagulation component to initiate clot formation. (5) The recruited neutrophil at the site of inflammation releases neutrophil extracellular traps (NETs) that contain TF and FXIIa. These NETs induce vessel resident macrophages to release IL-1β pro-inflammatory cytokine that acts on vascular endothelium to liberate von Willebrand factor (vWF). Weibel-Palade bodies (WPBs) are elongated secretory organelles specific to endothelial cells that contain von Willebrand factor (vWF) and a variety of other factors. (6) These vWFs further induce NETs that serve as the docking site for platelets and RBCs. (7) These changes in the vascular microenvironment induce a massive amount of cytokine cocktail called “cytokine storm,” which ultimately induces a coagulation pathway to form a clot. (8) Further, complement C5b act on endothelium to induce TF, which leads to clot formation. (9) Cumulatively, the molecular and cellular mechanisms that are coordinately responsible for inducing and reinforcing the fibrin clot in COVID-19 positive patients.

Automatic matches of the figure's words to Homo sapiens gene names (unchecked): TF, IL16, IL1B, VWF, TMPRSS2
Automatic matches of the figure's words to Mus musculus gene names (unchecked): Ps, Il16, Vwf, act, Tmprss2
